Target: RGS7
Organism: Homo sapiens
Identifier: P49802
Protein name: Regulator of G protein signaling 7

Regulation collected from pathway and interaction resources:
- PRKCA (Protein kinase C alpha type) inhibits RGS7 [HPRD, PhosphoNetworks, PhosphoPoint, PhosphoSite, SIGNOR, iPTMnet, phosphoELM; PMID 12077120]
- AR (Androgen receptor) regulates transcription of RGS7 [HTRIdb; PMID 20610535]
- E2F4 (Transcription factor E2F4) regulates transcription of RGS7 [HTRIdb; PMID 17531812]
- HIF1A (Hypoxia-inducible factor 1-alpha) regulates transcription of RGS7 [JASPAR, PAZAR, DoRothEA confidence C; PMID 21447827]
- STAT3 (Signal transducer and activator of transcription 3) induces transcription of RGS7 [ExTRI, NTNU.Curated; PMID 18976543]
- TP73 (Tumor protein p73) regulates transcription of RGS7 [HTRIdb; PMID 21245298]
- TRIM28 (Transcription intermediary factor 1-beta) regulates transcription of RGS7 [PAZAR; PMID 17542650]
- Phosphorylation at Ser434 by PRKCA [HPRD, KEA, PhosphoSite, phosphoELM; PMID 12077120]
- Binding partners, no direction known: CRK [DOMINO, SPIKE; PMID 17474147]; GNAI1 [HPRD, SPIKE; PMID 9572280, 16189514]; GNAO1 [HPRD, SPIKE; PMID 9572280, 16189514]; GNAZ [HPRD, SPIKE; PMID 10092682, 16189514]; GNB5 [BioGRID, HINT, HPRD; PMID 19182865, 10051672, 10521509, 33961781, 34815401, 9789084]; PLCG1 [DOMINO, InnateDB, SPIKE; PMID 17474147]; SNAPIN [HPRD, Lit-BM-17; PMID 12659861]

Intercellular roles and location: extracellular, intracellular, plasma membrane, receptor
NetPath pathways: Tumor necrosis factor (TNF) alpha